arabinoxylan degradation locus of Bacteroides ovatus (PUL0044)

Experimentally studied polysaccharide utilization locus (dbCAN-PUL).
Substrate: arabinoxylan
Direction: degradation
Organism: Bacteroides ovatus
Genome: AAXF02000051.1, 128613-194006
Loci: bacova_03417-bacova_03450
Evidence: qRT-PCR, enzyme activity assay
PMID: 26112186+32266006
CAZyme families: CE20|CE20,CE6|CE1,GH10,GH115,GH3,GH30,GH30_8,GH31_4,GH43_10|CBM91,GH43_12|CBM91,GH43_29|CBM6,GH95,GH97,GH98|CBM35
Paper: Glycan complexity dictates microbial resource allocation in the large intestine. 26112186, Nat Commun. 2015 Jun 26;6:7481. doi: 10.1038/ncomms8481.

The structure of the human gut microbiota is controlled primarily through the degradation of complex dietary carbohydrates, but the extent to which carbohydrate breakdown products are shared between members of the microbiota is unclear. We show here, using xylan as a model, that sharing the breakdown products of complex carbohydrates by key members of the microbiota, such as Bacteroides ovatus, is dependent on the complexity of the target glycan. Characterization of the extensive xylan degrading apparatus expressed by B. ovatus reveals that the breakdown of the polysaccharide by the human gut microbiota is significantly more complex than previous models suggested, which were based on the deconstruction of xylans containing limited monosaccharide side chains. Our report presents a highly complex and dynamic xylan degrading apparatus that is fine-tuned to recognize the different forms of the polysaccharide presented to the human gut microbiota.

Genes in order:

BACOVA_03418, 1-26 (-): hypothetical protein
BACOVA_03417, 1-1605 (+): CAZyme, GH43_10 + CBM91
BACOVA_03419, 1702-4287 (+): CAZyme, GH3
BACOVA_03420, 4488-4649 (+): hypothetical protein
BACOVA_03421, 4720-6447 (+): CAZyme, GH43_12 + CBM91
BACOVA_03422, 6473-8917 (+): CAZyme, GH31_4
BACOVA_03423, 8914-10914 (+): CAZyme, GH97
BACOVA_03424, 10934-12265 (+): CAZyme, GH43_29 + CBM6
BACOVA_03425, 12413-14215 (+): CAZyme, GH43_12 + CBM91
BACOVA_03426, 14336-17488 (+): transporter, TC 1.B.14.6.1
BACOVA_03427, 17505-19376 (+): SusD family protein
BACOVA_03428, 19409-22228 (+): transporter, TC 1.B.14.6.1
BACOVA_03429, 22256-24031 (+): SusD family protein
BACOVA_03430, 24063-25097 (+): hypothetical protein
BACOVA_03431, 25130-27382 (+): CAZyme, GH10
BACOVA_03432, 27416-29059 (+): CAZyme, GH30_8
BACOVA_03433, 29059-31902 (+): CAZyme, GH98 + CBM35
BACOVA_03434, 31988-34531 (+): CAZyme, GH115
BACOVA_03435, 34558-36474 (+): CAZyme, CE6 + CE1
BACOVA_03436, 36482-37870 (+): CAZyme, GH43_29 + CBM6
BACOVA_03437, 37892-41911 (-): transcription factor, HTH_AraC,HTH_AraC,DBD-SUPERFAMILY + 0036286,DBD-SUPERFAMILY + 0035607
BACOVA_03438, 42070-44505 (-): CAZyme, GH95
BACOVA_03439, 44502-44672 (-): hypothetical protein
BACOVA_03440, 44716-45183 (-): hypothetical protein
BACOVA_03441, 45402-49367 (+): transcription factor, HTH_8,HTH_AraC,DBD-SUPERFAMILY + 0036286,DBD-SUPERFAMILY + 0035607
BACOVA_03442, 49547-51058 (+): CAZyme, GH30
BACOVA_03443, 51263-54484 (+): transporter, TC 1.B.14.6.1
BACOVA_03444, 54498-56354 (+): SusD family protein
BACOVA_03445, 56338-57720 (+): IPT/TIG domain protein
BACOVA_03446, 57746-59749 (+): hypothetical protein
BACOVA_03447, 59771-60190 (+): hypothetical protein
BACOVA_03448, 60552-60677 (-): hypothetical protein
BACOVA_03449, 60862-63432 (-): CAZyme, GH115
BACOVA_03450, 63463-65394 (-): CAZyme, CE20 + CE20